Estrogen receptor functional domains and signal transduction schemes
The interaction between ER and NFκB in resistance to endocrine therapy. Leen Sas, et al. Breast Cancer Res. 2012;14(4):212-212. PMC3680926, F1

Estrogen receptor functional domains and signal transduction schemes. (a) Different domains of estrogen receptor (ER). Both ERα and ERβ isoforms consist of five functional domains: an N-terminal A/B domain, a DNA binding domain (DBD), a hinge domain, a ligand binding domain (LBD) and a C-terminal domain. The A/B domain contains a constitutively active, estrogen-independent, transcriptional activation domain (activation function 1 (AF1)) and is involved in co-activator binding and transcriptional activation of target genes. The DBD contains two zinc finger motives by which binding of the receptor to the estrogen response elements (ERE) of target genes is mediated. This domain contributes to dimerization and activation of the receptor. The LBD consists of 12 α-helices that form a hydrophobic pocket, responsible for ligand binding. In addition, the LBD contains an estrogen-responsive transcriptional activation domain (activation function 2 (AF2)). The region between the LBD and the DBD is called the hinge region. Finally, the C-terminal domain is probably involved in differentiating between agonists and antagonists. (b) ER signal pathway. In the classical genomic pathway, ER binds directly to the DNA. Estradiol (E2) binds to ER, which induces the release of heat shock protein (hsp) 90. ER dimerizes and translocates to the nucleus, where it can bind to EREs. The nonclassical genomic pathway differs from the classical genomic signaling pathway in that ER does not bind to the DNA directly, but the ER dimer interacts with other transcription factors that bind to the DNA. As such, other subsets of genes are regulated. In the nongenomic pathway, ER does not stimulate transcription by binding to the DNA but ER activates a subset of secondary signaling pathways: ER binds to the p85α regulator subunit leading to activation of phosphatidylinositol-3 kinase (PI3K)/Akt. Another mechanism in which ERa regulates the cell in a nongenomic signaling pathway is by activating Ras, which activates the mitogen-activated protein kinase (MAPK) and PI3K signaling pathway. MEKK, MAPK/Erk kinase; P, Phosphogroup; RAF, RAF proto-oncogene serine/threonine-protein kinase; RAS, Rat sarcoma; TF, transcription factor.

Automatic matches of the figure's words to Homo sapiens gene names (unchecked): AN, TF, AKT2
